Target: CDK5R1
Organism: Homo sapiens
Identifier: Q15078
Protein name: Cyclin-dependent kinase 5 activator 1

Regulation collected from pathway and interaction resources:
1. CDK5 (Cyclin-dependent kinase 5) inhibits CDK5R1 [BioGRID, DIP, ELM, HINT, HPRD, IntAct, KEGG, Lit-BM-17, PhosphoPoint, PhosphoSite, RLIMS-P, SIGNOR, SPIKE, Wang, dbPTM, iPTMnet, phosphoELM; PMID 11389014, 28637746, 11583627, 20133653, 21220307, 17121855, 10604467, 14521924, 15689152, 16039528, 23543736, 25331900, 31319193, 33961781, 35143203, 8090221, 12223541, 15890360, 17036052, 17591690, 17762160, 22654103, 23602568, 23979715, 26186194, 18326489, 25076872, 28077789, 16189514]
2. AATK (Serine/threonine-protein kinase LMTK1) activates CDK5R1 [Lit-BM-17, SIGNOR, SignaLink3; PMID 14521924, 23331499]
3. CAPN1 (Calpain-1 catalytic subunit) activates CDK5R1 [HPRD, HPRD-phos, KEGG, KEGG-MEDICUS, SIGNOR, Wang; PMID 10830966, 25969760]
4. CAPN2 (Calpain-2 catalytic subunit) activates CDK5R1 [HPRD, HPRD-phos, KEGG-MEDICUS, SIGNOR; PMID 10830966, 25969760]
5. CAMK2A (Calcium/calmodulin-dependent protein kinase type II subunit alpha) acts on CDK5R1 [HPRD, Lit-BM-17, PhosphoPoint; PMID 12223541]
6. CAPN1+CAPNS1 complex activates CDK5R1 [SPIKE; PMID 19151707]
7. CAPN3 (Calpain-3) activates CDK5R1 [SIGNOR; PMID 25969760]
8. CDK16 (Cyclin-dependent kinase 16) acts on CDK5R1 [HPRD, Lit-BM-17, PhosphoPoint; PMID 12084709]
9. CDK9 (Cyclin-dependent kinase 9) acts on CDK5R1 [HPRD, PhosphoPoint; PMID 12037672]
10. CHN1 (N-chimaerin) activates CDK5R1 [HPRD, SIGNOR, SPIKE; PMID 15013773]
11. LMTK2 (Serine/threonine-protein kinase LMTK2) acts on CDK5R1 [HPRD, PhosphoPoint; PMID 12832520]
12. PAK1 (Serine/threonine-protein kinase PAK 1) acts on CDK5R1 [HPRD, PhosphoPoint; PMID 11604394]
13. PPP2CA (Serine/threonine-protein phosphatase 2A catalytic subunit alpha isoform) acts on CDK5R1 [DEPOD; PMID 21482799]
14. PPP2CB (Serine/threonine-protein phosphatase 2A catalytic subunit beta isoform) acts on CDK5R1 [DEPOD; PMID 21482799]
15. SIK2 (Serine/threonine-protein kinase SIK2) inhibits CDK5R1 [PhosphoSite, RLIMS-P, SIGNOR, iPTMnet, phosphoELM; PMID 24561619]
16. TTBK1 (Tau-tubulin kinase 1) acts on CDK5R1 [HPRD, PhosphoPoint; PMID 7556643]
17. Signalling regulators without a cited paper, each activates CDK5R1: CAPNS1, CSNK1D, EGR1, RAC1, STX1A [Wang]; FAM111B [KEGG]
18. Signalling regulators without a cited paper, each acts on CDK5R1: PRKCD [iPTMnet]
19. EGR1 (Early growth response protein 1) induces transcription of CDK5R1 [PAZAR, TRRUST, DoRothEA confidence A; PMID 15289351]
20. FOXP3 (Forkhead box protein P3) regulates transcription of CDK5R1 [HTRIdb; PMID 20554955]
21. HSF2 (Heat shock factor protein 2) induces transcription of CDK5R1 [NTNU.Curated; PMID 16600913]
22. JUN (Transcription factor Jun) induces transcription of CDK5R1 [TRRUST, DoRothEA confidence D; PMID 22550165]
23. hsa-miR-148a targets the mRNA of CDK5R1 [miRTarBase; PMID 35024240]
24. Phosphorylation at Ser8 by CDK5 [PhosphoSite, RLIMS-P, SIGNOR, dbPTM, phosphoELM; PMID 18326489, 28077789, 17121855]
25. Phosphorylation at Ser91 by SIK2 [PhosphoSite, RLIMS-P, SIGNOR, phosphoELM; PMID 24561619]
26. Cleavage at Phe98 by CAPN1 [HPRD; PMID 10830966]; CAPN2 [HPRD; PMID 10830966]
27. Phosphorylation at Thr138 by CDK5 [PhosphoSite, RLIMS-P, SIGNOR, dbPTM, phosphoELM; PMID 18326489, 25076872, 17121855]
28. Binding partners, no direction known: ACTN1 [HPRD, Lit-BM-17, SPIKE; PMID 12223541, 16713569]; AMPH [BioGRID, HINT, HPRD, SPIKE; PMID 34018922, 11113134, 16189514]; CDK5RAP3 [HINT, HPRD; PMID 10721722, 10915792, 11882646]; CTNNB1 [HINT, HPRD; PMID 10753743, 11168528]; SET [HPRD, SPIKE; PMID 11741927, 16189514]; TSC22D4 [HPRD, SPIKE; PMID 16189514, 16713569]

Intercellular roles and location: intracellular
SIGNOR pathways: Alzheimer
SignaLink pathways: Receptor tyrosine kinase